lupulone and humulone biosynthesis (MetaCyc pathway; reactions matched in BKMS-react)

1. isovaleryl-CoA + 3 malonyl-CoA = 4 CoA + 3 CO2 + phlorisovalerophenone
   enzyme: phloroisovalerophenone synthase (EC 2.3.1.156); 2,4,6-trihydroxybenzophenone synthase (EC 2.3.1.220)
   note: natural substrates
   ids: KEGG R05331; MetaCyc 2.3.1.156-RXN; BRENDA BR29473
2. ATP + 3-methylbutanoate + CoA = AMP + diphosphate + 3-methylbutanoyl-CoA
   enzyme: acetate-CoA ligase (EC 6.2.1.1) [Homo sapiens ACSS1, ACSS2, ACSS3, DIP2A; Mus musculus Acss1, Acss2, Acss3, Dip2a; Saccharomyces cerevisiae S288C ACS1, ACS2; Escherichia coli K-12 acs; Arabidopsis thaliana ACS, AAE7; Bacillus subtilis subsp. subtilis str. 168 acsA]; 3-(methylthio)propionyl-CoA ligase (EC 6.2.1.44)
   note: natural substrates
   ids: MetaCyc RXN-18446; BRENDA BS428220
3. dimethylallyl diphosphate + phlorisovalerophenone = diphosphate + 3-methyl-1-[2,4,6-trihydroxy-3-(3-methylbut-2-en-1-yl)phenyl]propan-1-one
   enzyme: 2-acylphloroglucinol 4-prenyltransferase (EC 2.5.1.136)
   note: natural substrates
   ids: MetaCyc RXN-7811; BRENDA BS438324
4. dimethylallyl diphosphate + 3-methyl-1-[2,4,6-trihydroxy-3-(3-methylbut-2-en-1-yl)phenyl]propan-1-one = diphosphate + deoxyhumulone
   enzyme: 2-acyl-4-prenylphloroglucinol 6-prenyltransferase (EC 2.5.1.137)
   note: natural substrates
   ids: MetaCyc RXN-7810; BRENDA BS439500
5. prenyl diphosphate + deoxyhumulone = diphosphate + lupulone
   enzyme: 2-acyl-4-prenylphloroglucinol 6-prenyltransferase (EC 2.5.1.137)
   note: natural substrates
   ids: MetaCyc RXN-18441
6. deoxyhumulone + dioxygen + reduced two electron carrier = humulone + H2O + oxidized electron carrier
   enzyme:  (EC 1.14.99.M4)
   note: natural substrates, generic
   ids: MetaCyc RXN-7807
Gene names in square brackets are Swiss-Prot proteins with that EC number.